RHEA:79655: 3,5-dioxohexanoate:acetyl-CoA acetone transferase

Enzyme classification: EC 2.3.1.319, 3,5-dioxohexanoate:acetyl-CoA acetone transferase
Equation: 3,5-dioxohexanoate + acetyl-CoA = acetoacetyl-CoA + acetoacetate
Left side:
- 3,5-dioxohexanoate [triacetate(1−)]: CHEBI:57814; formula C6H7O4, charge -1; SMILES CC(=O)CC(=O)CC(=O)[O-]
- acetyl-CoA [acetyl-CoA(4−)]: CHEBI:57288; formula C23H34N7O17P3S, charge -4; SMILES CC(=O)SCCNC(=O)CCNC(=O)[C@H](O)C(C)(C)COP(=O)([O-])OP(=O)([O-])OC[C@H]1O[C@@H](n2cnc3c(N)ncnc32)[C@H](O)[C@@H]1OP(=O)([O-])[O-]
Right side:
- acetoacetyl-CoA [acetoacetyl-CoA(4−)]: CHEBI:57286; formula C25H36N7O18P3S, charge -4; SMILES CC(=O)CC(=O)SCCNC(=O)CCNC(=O)[C@H](O)C(C)(C)COP(=O)([O-])OP(=O)([O-])OC[C@H]1O[C@@H](n2cnc3c(N)ncnc32)[C@H](O)[C@@H]1OP(=O)([O-])[O-]
- acetoacetate: CHEBI:13705; formula C4H5O3, charge -1; SMILES CC(=O)CC(=O)[O-]
Reaction SMILES (left to right): CC(=O)CC(=O)CC(=O)[O-].CC(=O)SCCNC(=O)CCNC(=O)[C@H](O)C(C)(C)COP(=O)([O-])OP(=O)([O-])OC[C@H]1O[C@@H](N2C=NC3=C2N=CN=C3N)[C@H](O)[C@@H]1OP(=O)([O-])[O-]>>CC(=O)CC(=O)SCCNC(=O)CCNC(=O)[C@H](O)C(C)(C)COP(=O)([O-])OP(=O)([O-])OC[C@H]1O[C@@H](N2C=NC3=C2N=CN=C3N)[C@H](O)[C@@H]1OP(=O)([O-])[O-].CC(=O)CC(=O)[O-]
Status: approved, chemically balanced.
Cross-references: MetaCyc RXN-20776

Enzymes curated in Swiss-Prot (1 proteins, 1 organisms):
- Paraburkholderia graminis (strain ATCC 700544 / DSM 17151 / LMG 18924 / NCIMB 13744 / C4D1M): kce_3, 3,5-dioxohexanoate:acetyl-CoA acetone transferase (B1G5Y9; experimental; PMID:24240508)

Literature: PMID:24240508
